Iodoacetic Acid
Cricetulus griseus, Comparative Toxicogenomics Database, MeSH D019807

Iodoacetic Acid results in decreased activity of protein:
- GAPDH (PMID 21671678)

Effects on cell and tissue processes:
- [Iodoacetic Acid results in decreased activity of GAPDH protein] which results in decreased glyceraldehyde-3-phosphate dehydrogenase (NAD+) (phosphorylating) activity, in Ovary, Cell Line (PMID 21671678)
